1-deoxy-D-xylulose 5-phosphate biosynthesis in Brucella abortus (strain S19)

Class: Metabolic intermediate biosynthesis

Sub-pathway: 1-deoxy-D-xylulose 5-phosphate from D-glyceraldehyde 3-phosphate and pyruvate
Step 1 of 1: 1-deoxy-D-xylulose-5-phosphate synthase, gene dxs (BAbS19_I04270), UniProt B2S9T6, EC 2.2.1.7
  D-glyceraldehyde 3-phosphate + pyruvate + H(+) = 1-deoxy-D-xylulose 5-phosphate + CO2 [RHEA:12605]
  Cofactors: Mg(2+), thiamine diphosphate
  Function: Catalyzes the acyloin condensation reaction between C atoms 2 and 3 of pyruvate and glyceraldehyde 3-phosphate to yield 1-deoxy-D-xylulose-5-phosphate (DXP).
  Evidence for the pathway: by sequence model
